Nitrate reduction (assimilation) in Spinacia oleracea (Spinach)

Class: Nitrogen metabolism

Member: Ferredoxin--nitrite reductase, chloroplastic, gene NIR, UniProt P05314, EC 1.7.7.1
  6 oxidized [2Fe-2S]-[ferredoxin] + NH4(+) + 2 H2O = nitrite + 6 reduced [2Fe-2S]-[ferredoxin] + 8 H(+) [RHEA:18041]
  Cofactors: siroheme, [4Fe-4S] cluster
  Location: Plastid, chloroplast
